B3GNT3: pathway-derived functional interactions
Reactome functional interaction network. Organism: Homo sapiens.

- B3GNT3 acts on [catalysis] ACAN, FMOD, KERA, LUM, MUC1, MUC12, MUC13, MUC15, MUC16, MUC17, MUC19, MUC2, MUC20, MUC21, MUC3A, MUC3B, MUC4, MUC5AC, MUC5B, MUC6, MUC7, MUCL1, OGN, OMD, PRELP.